Altered mechanical forces in ECM remodeling
Extracellular matrix dysregulation in PCOS: pathogenesis, therapeutic strategies, and innovative technologies. Yunxi Liu, et al. J Biol Eng. 2025;19(NA). PMC12229020, F3

Schematic representation of altered mechanical forces in ECM remodeling. A Treatments that enhance G-actin conversion to F-actin, aiding YAP translocation to the nucleus and stimulating CCN and BRIC expression, thereby promoting follicle growth. B Through the PI3K/Akt pathway, FOXO3 undergoes phosphorylation, causing it to translocate from the nucleus to the cytoplasm, promoting oocyte growth. C The remodeling of ECM components generates mechanical forces. GC, granulosa cell; ECM, extracellular matrix; S1P, sphingosine-1-phosphate; JASP, jasplakinolide; FOXO3, forkhead box O3. Image created with bioRender.com

Text mining of the figure suggests these Homo sapiens genes: PTEN, FOXO3, GC
